Organism: Homo sapiens
Category: Drug Action

Compounds and other labels in the diagram
Levobunolol

Pathway: Levobunolol Drug Metabolism Action Pathway (PW145296)